DDT
Oncorhynchus mykiss, Comparative Toxicogenomics Database, MeSH D003634

DDT binds to protein:
- ESR1 (PMID 11162928)

Interactions in context:
- DDT binds to and results in increased activity of ESR1 protein (PMID 12206426)
